MNXR156072: Enoyl-CoA hydratase (18:4(2E,9Z,12Z,15Z))

Reaction: 3-hydroxy-(9Z,12Z,15Z)-octadecatrienoyl-CoA = (2E,9Z,12Z,15Z)-octadecatetraenoyl-CoA + H2O
Not balanced or not checked.

The same reaction in each source database:
- BiGG ECH184_2E9Z12Z15Z_m (Enoyl-CoA hydratase (18:4(2E,9Z,12Z,15Z))): 3-hydroxy-(9Z,12Z,15Z)-octadecatrienoyl-CoA = H2O H2O + (2E,9Z,12Z,15Z)-octadecatetraenoyl-CoA
